Protein: SALL2 (spalt like transcription factor 2)
Species: Homo sapiens
Database: PhosphoSitePlus regulatory sites
Protein type: C2H2-type zinc finger protein
UniProt: Q9Y467

Modified sites with a known effect (4):
- S763 phosphorylation: PSPEEELsEEEEEED | function: protein degradation; molecular association, regulation | process: carcinogenesis, induced | protein binding: CUL4B (disrupted) | PMID 38493149
- T778 phosphorylation: EEEEEDVtDEDSLAG | function: protein degradation; molecular association, regulation | process: carcinogenesis, induced | protein binding: CUL4B (disrupted) | PMID 38493149
- S802 phosphorylation: AISVRGDsEEASGAE | function: protein degradation; molecular association, regulation | process: carcinogenesis, induced | protein binding: CUL4B (disrupted) | PMID 38493149
- S806 phosphorylation: RGDSEEAsGAEEEVG | function: protein degradation; molecular association, regulation | process: carcinogenesis, induced | protein binding: CUL4B (disrupted) | PMID 38493149
